# E3 ubiquitin-protein ligase SspH1
KEGG ortholog K15343
Symbol: sspH1

[Pathways]
* Salmonella infection (map05132)

[References]
* Haraga A and Miller SI. A Salmonella type III secretion effector interacts with the mammalian serine/threonine protein kinase PKN1. Cell Microbiol 8:837-46 (2006) doi:10.1111/j.1462-5822.2005.00670.x
* Rohde JR et al. Type III secretion effectors of the IpaH family are E3 ubiquitin ligases. Cell Host Microbe 1:77-83 (2007) doi:10.1016/j.chom.2007.02.002
